KCS2, 3-ketoacyl-CoA synthase 2 (Arabidopsis thaliana)

Lipid-related gene in the LIPID MAPS Proteome Database (LMP009698). Gene ID 839578. UniProt Q5XEP9.

Synonyms: 3-ketoacyl-CoA synthase 2; F20D22.1; F20D22_1; KCS2
Alternate names: 3-ketoacyl-CoA synthase 2
EC Number: 2.3.1.199
Summary: Encodes KCS2, a member of the 3-ketoacyl-CoA synthase family involved in the biosynthesis of VLCFA (very long chain fatty acids).
Catalytic Activity: A very-long-chain acyl-CoA + malonyl-CoA = CoA + a very-long-chain 3-oxoacyl-CoA + CO(2).
Enzyme Regulation: Inhibited by K3 herbicides such as allidochlor, anilofos, cafenstrole and flufenacet. {ECO:0000269 PubMed:15277688}.
Function: Mediates the synthesis of VLCFAs from 22 to 26 carbons in length (e.g. C22, C24, C26). {ECO:0000269 PubMed:15277688}.
Induction: Repressed by herbicides such as flufenacet and benfuresate. {ECO:0000269 PubMed:12916765}.
Pathway: Lipid metabolism; fatty acid biosynthesis.
Similarity: Belongs to the chalcone/stilbene synthases family. {ECO:0000305}.
Similarity: Contains 1 FAE (fatty acid elongase) domain. {ECO:0000305}.
Subcellular Location: Membrane {ECO:0000269 PubMed:15277688}; Multi-pass membrane protein {ECO:0000269 PubMed:15277688}.
KEGG pathways: Biosynthesis of secondary metabolites; Fatty acid elongation
BioCyc pathways: phosphatidylcholine acyl editing
GO function: fatty acid elongase activity (IDA)
GO process: fatty acid biosynthetic process (IEA); response to osmotic stress (IEP); response to wounding (IEP); suberin biosynthetic process (IMP)
GO component: integral component of membrane (IEA)
Domains: 3-Oxoacyl-[acyl-carrier-protein (ACP)] synthase III C-terminal; FAE1/Type III polyketide synthase-like protein; Thiolase-like; Thiolase-like, subgroup; Very-long-chain 3-ketoacyl-CoA synthase